Curated chemical-gene interactions, Comparative Toxicogenomics Database
Organism: Mus musculus

The compound affects the expression of mRNA:
- Cnr2, Foxp3, Gata3, Il10, Tgfb1 (PMID 30552973)

The compound affects the expression of protein:
- Foxp3, Tgfb1 (PMID 30552973)

The compound affects the secretion of protein:
- Il4, Il5 (PMID 30552973)

The compound affects the phosphorylation of protein:
- Stat5a (PMID 30552973)

Interactions in context:
- the compound binds to and results in decreased activity of CNR2 protein (PMID 27194477)
- [the compound co-treated with dinitrobenzenesulfonic acid] affects the expression of ICAM1 protein (PMID 30552973)
- [the compound co-treated with dinitrobenzenesulfonic acid] affects the expression of IL10 mRNA (PMID 30552973)
- [the compound co-treated with dinitrobenzenesulfonic acid] affects the expression of IL12B mRNA (PMID 30552973)
- [the compound co-treated with dinitrobenzenesulfonic acid] affects the expression of IL1B mRNA (PMID 30552973)
- [the compound co-treated with dinitrobenzenesulfonic acid] affects the expression of IL6 mRNA (PMID 30552973)
- [the compound co-treated with dinitrobenzenesulfonic acid] affects the activity of MPO protein (PMID 30552973)
- [the compound co-treated with dinitrobenzenesulfonic acid] affects the expression of NFKBIA protein (PMID 30552973)
- [the compound co-treated with dinitrobenzenesulfonic acid] affects the expression of SELP protein (PMID 30552973)
- SB 203580 affects the reaction [the compound affects the phosphorylation of STAT5A protein] (PMID 30552973)
- [the compound co-treated with dinitrobenzenesulfonic acid] affects the expression of TGFB1 mRNA (PMID 30552973)
- [the compound co-treated with dinitrobenzenesulfonic acid] affects the expression of TNF mRNA (PMID 30552973)

Effects on cell and tissue processes:
- [the compound binds to and results in decreased activity of CNR2 protein] promotes the reaction [Colforsin results in increased activation of adenylate cyclase activity], in HEK293 Cells (PMID 27194477)
- [the compound binds to and results in decreased activity of CNR2 protein] promotes the reaction [[Colforsin results in increased activation of adenylate cyclase activity] which results in increased abundance of Cyclic AMP], in HEK293 Cells (PMID 27194477)
- [the compound binds to and results in decreased activity of CNR2 protein] which results in decreased adenylate cyclase-inhibiting G protein-coupled acetylcholine receptor signaling pathway, in HEK293 Cells (PMID 27194477)
- the compound results in increased desensitization of G protein-coupled receptor signaling pathway by arrestin, in CHO Cells (PMID 27194477)
- the compound affects the reaction [[CD3E protein co-treated with CD28 protein] affects T cell differentiation], in Spleen, T-Lymphocytes (PMID 30552973)
- [the compound co-treated with dinitrobenzenesulfonic acid] results in increased T cell differentiation, in Mucous Membrane (PMID 30552973)

Compound: JTE 907 (MeSH C422645)
